Pathway figure: Heat stress is a means of activating the CWI pathway in S
Paper: Our Paths Might Cross: the Role of the Fungal Cell Wall Integrity Pathway in Stress Response and Cross Talk with Other Stress Response Pathways . Beth Burgwyn Fuchs, et al. Eukaryot Cell. 2009 Nov;8(11):1616-1625. PMC2772411, F4

Caption: Heat stress is a means of activating the CWI pathway in S. cerevisiae. Wsc1 functions as the cell stress sensor to activate the CWI pathway in response to heat shock. There are several proteins within the CWI pathway that potentially participate in a lateral interaction to influence the CWI pathway response to heat shock. Further, there is indication of a cross talk event with the PKA pathway leading to Slt/Mpk1 phosphorylation during heat shock. Broken lines indicate potential signal transduction events.
